Dd-STATa suppression by dutA overexpression
Evidence that Noncoding RNA dutA Is a Multicopy Suppressor of Dictyostelium discoideum STAT Protein Dd-STATa . Nao Shimada, et al. Eukaryot Cell. 2007 Jun;6(6):1030-1040. PMC1951520, FIG. 8

Model of Dd-STATa suppression by dutA overexpression. Overexpression of dutA RNA reverts the expression of various potential Dd-STATa target genes, including cudA (), ecmF (), and aslA (), in the parental strain, GFP::STATa(core)::ORF+. In Ax2, ecmF and cudA are expressed in the pstA/tip cells, whereas the aslA gene is expressed in the pstAB core cells. The expression of the ecmB gene is repressed in the pstA and tip cells by Dd-STATa (). Because patterns of cudA(pst) expression are complicated, we have not shown the data; nevertheless, cudA(pst)::lacZ expression is clearly influenced by dutA overexpression. We have not yet proved that the expression of the ecmB gene is influenced by dutA overexpression. Adenylyl cyclase (ACA), phosphodiesterase (PDE), and RegA regulate the level of cAMP. Although PKA is activated by cAMP and dutA by PKA, dutA expression is independent of cAMP pulses (). Ammonium transporter C (AmtC) regulates culmination by repressing histidine kinase (DhkC), which otherwise activates RegA via RdeA (). Inversely, AmtA may promote phosphorelay in response to high ammonia levels (). Dd-STATa is activated by elevation of extracellular cAMP and the signal relayed through the cAMP receptor cAR1 (, ). The protein tyrosine phosphatase PTP1 is thought to negatively regulate Dd-STATa (). The tyrosine kinase which activates Dd-STATa has yet to be identified. Most likely, overexpression of the dutA RNA regulates the activity of the tyrosine kinase but could work as a regulatory RNA at other points in the pathway. The effect of overexpression of truncated dutA may be dominant negative, and endogenous dutA could repress Dd-STATa activity. Subtypes of prestalk cells are illustrated at the bottom.

Possible Homo sapiens genes, matched automatically to the figure's text: PDE1B, PDE1C, PRKAR2B, PRKAR1B, PDE1A, PDE8A, PRKACG, PDE7A, PRKAR2A, PDE8B, PDE4A, PRKACB, PDE2A, PRKAR1A, PDE11A, PDE4D, PDE6C, PDE6B, PDE9A, PRKACA, PDE6A, PDE4B, TYR, PDE3B, PDE7B, PDE4C, PDE10A, PDE3A
